Organism: Pseudomonas aeruginosa PAO1
Location: Cytoplasmic
General function: RNA metabolic process, tRNA processing, tRNA 3'-end processing
Specific function: tRNA binding, tRNA-specific ribonuclease activity, tRNA nucleotidyltransferase activity

Reactions:
PAMDB110244 => Ribonucleoside-Diphosphates
phosphate => Ribonucleoside-Diphosphates

Gene Ontology:
Function: tRNA binding; tRNA-specific ribonuclease activity; tRNA nucleotidyltransferase activity
Process: RNA metabolic process; tRNA processing; tRNA 3'-end processing

Protein: ribonuclease PH tRNA nucleotidyltransferase (rph, PA5334)